RHEA:38663: a 1,2-diacyl-sn-glycero-3-phospho-L-serine(in) = a 1,2-diacyl-sn-glycero-3-phospho-L-serine(out)

Left side:
- a 1,2-diacyl-sn-glycero-3-phospho-L-serine [3-sn-phosphatidyl-L-serine(1−)] (inside): CHEBI:57262; formula C8H11NO10PR2, charge -1; SMILES *C(=O)OC[C@H](COP(=O)([O-])OC[C@H]([NH3+])C(=O)[O-])OC(*)=O
Right side:
- a 1,2-diacyl-sn-glycero-3-phospho-L-serine [3-sn-phosphatidyl-L-serine(1−)] (outside): CHEBI:57262; formula C8H11NO10PR2, charge -1; SMILES *C(=O)OC[C@H](COP(=O)([O-])OC[C@H]([NH3+])C(=O)[O-])OC(*)=O
Reaction SMILES (left to right): *C(=O)OC[C@H](COP(=O)([O-])OC[C@H]([NH3+])C(=O)[O-])OC(*)=O>>*C(=O)OC[C@H](COP(=O)([O-])OC[C@H]([NH3+])C(=O)[O-])OC(*)=O
Status: approved, transport across a membrane, chemically balanced.
Cross-references: Reactome R-HSA-1483170.4; Reactome R-HSA-9853809.1; Reactome R-HSA-9854657.1
General form of 1 reaction(s):
- 1,2-di-(9Z)-octadecenoyl-sn-glycero-3-phospho-L-serine(in) = 1,2-di-(9Z)-octadecenoyl-sn-glycero-3-phospho-L-serine(out) (RHEA:85435)

Enzymes curated in Swiss-Prot (171 proteins, 61 organisms):
- Homo sapiens (Human): ANO9, Anoctamin-9 (A1A5B4; physiological direction left-to-right; by similarity); PLSCR1, Phospholipid scramblase 1 (O15162; physiological direction left-to-right and right-to-left; experimental; PMID:23659204, PMID:29748552, PMID:32110987); VDAC1, Non-selective voltage-gated ion channel VDAC1 (P21796; curator inference; PMID:38065946); VDAC2, Non-selective voltage-gated ion channel VDAC2 (P45880; curator inference; PMID:38065946); SERINC3, Serine incorporator 3 (Q13530; experimental; PMID:37474505); ATG2A, Autophagy-related protein 2 homolog A (Q2TAZ0; experimental; PMID:30952800); ANO4, Anoctamin-4 (Q32M45; physiological direction left-to-right; by similarity); ANO6, Anoctamin-6 (Q4KMQ2; by similarity); TMEM41B, Transmembrane protein 41B (Q5BJD5; experimental; PMID:33929485); XKR9, XK-related protein 9 (Q5GH70; curator inference; PMID:25231987); XKR4, XK-related protein 4 (Q5GH76; curator inference; PMID:25231987, PMID:37696806); ATG9B, Autophagy-related protein 9B (Q674R7; by similarity); ANO7, Anoctamin-7 (Q6IWH7; physiological direction left-to-right; by similarity); ATG9A, Autophagy-related protein 9A (Q7Z3C6; experimental; PMID:33106659, PMID:33850023); SERINC5, Serine incorporator 5 (Q86VE9; experimental; PMID:37474505); PDZD8, PDZ domain-containing protein 8 (Q8NEN9; experimental; PMID:40839735); ATG2B, Autophagy-related protein 2 homolog B (Q96BY7; by similarity); VMP1, Vacuole membrane protein 1 (Q96GC9; experimental; PMID:33929485); SERINC2, Serine incorporator 2 (Q96SA4; experimental; PMID:37474505); VAT1, NADPH-dependent quinone oxidoreductase VAT1 (Q99536; experimental; PMID:26394711, PMID:32005660); XKR8, XK-related protein 8 (Q9H6D3; curator inference; PMID:23845944, PMID:25231987, PMID:34625749, PMID:38364890); PLSCR4, Phospholipid scramblase 4 (Q9NRQ2; physiological direction left-to-right and right-to-left; experimental; PMID:23089641); PLSCR3, Phospholipid scramblase 3 (Q9NRY6; physiological direction left-to-right; experimental; PMID:29337693)
- Mus musculus (Mouse): Pdzd8, PDZ domain-containing protein 8 (B9EJ80; experimental; PMID:36465123); Plscr4, Phospholipid scramblase 4 (P58196; physiological direction left-to-right and right-to-left; by similarity); Ano9, Anoctamin-9 (P86044; physiological direction left-to-right; experimental; PMID:23532839); Ano7, Anoctamin-7 (Q14AT5; physiological direction left-to-right; experimental; PMID:23532839); Xkr9, XK-related protein 9 (Q5GH62; curator inference; PMID:25231987); Xkr4, XK-related protein 4 (Q5GH67; curator inference; PMID:25231987, PMID:33725486); Vdac2, Non-selective voltage-gated ion channel VDAC2 (Q60930; by similarity); Vdac1, Non-selective voltage-gated ion channel VDAC1 (Q60932; by similarity); Vat1, NADPH-dependent quinone oxidoreductase VAT1 (Q62465; by similarity); Atg9a, Autophagy-related protein 9A (Q68FE2; by similarity); Atg9b, Autophagy-related protein 9B (Q6EBV9; by similarity); Atg2a, Autophagy-related protein 2 homolog A (Q6P4T0; by similarity); Ano6, Anoctamin-6 (Q6P9J9; experimental; PMID:23532839, PMID:31015464); Atg2b, Autophagy-related protein 2 homolog B (Q80XK6; by similarity); Serinc5, Serine incorporator 5 (Q8BHJ6; by similarity); Xkr8, XK-related protein 8 (Q8C0T0; curator inference; PMID:25231987, PMID:30718401, PMID:34625749, PMID:37211968, PMID:38364890); Ano4, Anoctamin-4 (Q8C5H1; physiological direction left-to-right; experimental; PMID:23532839); Serinc2, Serine incorporator 2 (Q8K0E7; by similarity); Tmem41b, Transmembrane protein 41B (Q8K1A5; by similarity); Vmp1, Vacuole membrane protein 1 (Q99KU0; by similarity); Plscr3, Phospholipid scramblase 3 (Q9JIZ9; physiological direction left-to-right; by similarity); Plscr1, Phospholipid scramblase 1 (Q9JJ00; physiological direction left-to-right and right-to-left; curator inference; PMID:32110987); Serinc3, Serine incorporator 3 (Q9QZI9; by similarity)
- Plasmodium chabaudi chabaudi: PCHAS_020730, StAR-related lipid transfer protein (A0A4V6M8U2; experimental; PMID:24043620)
- Plasmodium falciparum (isolate 3D7): PF3D7_1127600, CRAL/TRIO domain-containing lipid transfer protein (Q8II87; experimental; PMID:39426587)
- Plasmodium knowlesi (strain H): PKH_020910, StAR-related lipid transfer protein (A0A384KPW4; experimental; PMID:24043620)
- Saccharomyces cerevisiae (strain ATCC 204508 / S288c) (Baker's yeast): OSH7, Oxysterol-binding protein homolog 7 (P38755; physiological direction left-to-right; experimental; PMID:23934110); ATG2, Autophagy-related protein 2 (P53855; by similarity); OSH6, Oxysterol-binding protein homolog 6 (Q02201; physiological direction left-to-right; experimental; PMID:23934110); ATG9, Autophagy-related protein 9 (Q12142; experimental; PMID:33106658, PMID:33439214)
- Schizosaccharomyces pombe (strain 972 / ATCC 24843) (Fission yeast): atg9, Autophagy-related protein 9 (O74312; by similarity); atg2, Autophagy-related protein 2 (O94649; experimental; PMID:30911189)
- Arabidopsis thaliana (Mouse-ear cress): ATG2, Autophagy-related protein 2 (F8S296; by similarity)
- Aspergillus clavatus (strain ATCC 1007 / CBS 513.65 / DSM 816 / NCTC 3887 / NRRL 1 / QM 1276 / 107): atg9, Autophagy-related protein 9 (A1CU77; by similarity); atg2, Autophagy-related protein 2 (A1CUF9; by similarity)
- Aspergillus fischeri (strain ATCC 1020 / DSM 3700 / CBS 544.65 / FGSC A1164 / JCM 1740 / NRRL 181 / WB 181) (Neosartorya fischeri): atg9, Autophagy-related protein 9 (A1DNW0; by similarity); atg2, Autophagy-related protein 2 (A1DP40; by similarity)
- Aspergillus fumigatus (strain ATCC MYA-4609 / CBS 101355 / FGSC A1100 / Af293) (Neosartorya fumigata): atg2, Autophagy-related protein 2 (Q4WLK5; by similarity); atg9, Autophagy-related protein 9 (Q4WLT9; by similarity)
- Aspergillus nidulans (strain FGSC A4 / ATCC 38163 / CBS 112.46 / NRRL 194 / M139) (Emericella nidulans): atg2, Autophagy-related protein 2 (Q5B1T9; by similarity); atg9, Autophagy-related protein 9 (Q5B6U6; by similarity)
- Aspergillus niger (strain ATCC MYA-4892 / CBS 513.88 / FGSC A1513): atg9, Autophagy-related protein 9 (A2QLJ9; by similarity); atg2, Autophagy-related protein 2 (A2QSC9; by similarity)
- Aspergillus oryzae (strain ATCC 42149 / RIB 40) (Yellow koji mold): atg2, Autophagy-related protein 2 (Q2ULE1; by similarity); atg9, Autophagy-related protein 9 (Q2UUT6; by similarity)
- Aspergillus terreus (strain NIH 2624 / FGSC A1156): atg2, Autophagy-related protein 2 (Q0CSI0; by similarity)
- Bos taurus (Bovine): SERINC3, Serine incorporator 3 (A4FUZ5; by similarity); ANO4, Anoctamin-4 (A6QLE6; physiological direction left-to-right; by similarity); VDAC1, Non-selective voltage-gated ion channel VDAC1 (P45879; by similarity); VDAC2, Non-selective voltage-gated ion channel VDAC2 (P68002; by similarity); VMP1, Vacuole membrane protein 1 (Q0VCK9; by similarity); ATG9A, Autophagy-related protein 9A (Q3T904; by similarity); SERINC2, Serine incorporator 2 (Q58CW5; by similarity)
- Botrytis cinerea (strain B05.10) (Noble rot fungus) (Botryotinia fuckeliana): atg2, Autophagy-related protein 2 (A6S7C7; by similarity)
- Caenorhabditis elegans: ced-8, Cell death abnormality protein 8 (O17386; curator inference; PMID:23845944, PMID:40781244); atg-2, Autophagy-related protein 2 (Q21480; by similarity)
- Candida albicans (strain SC5314 / ATCC MYA-2876) (Yeast): SPO72, Autophagy-related protein 2 (Q59X11; by similarity); ATG9, Autophagy-related protein 9 (Q5ANC9; by similarity)
- Candida glabrata (strain ATCC 2001 / BCRC 20586 / JCM 3761 / NBRC 0622 / NRRL Y-65 / CBS 138) (Yeast) (Nakaseomyces glabratus): ATG2, Autophagy-related protein 2 (Q6FP05; by similarity); ATG9, Autophagy-related protein 9 (Q6FQT7; by similarity)
- Chaetomium globosum (strain ATCC 6205 / CBS 148.51 / DSM 1962 / NBRC 6347 / NRRL 1970) (Soil fungus): ATG2, Autophagy-related protein 2 (Q2GYD8; by similarity)
- Coccidioides immitis (strain RS) (Valley fever fungus): ATG9, Autophagy-related protein 9 (Q1E6Q3; by similarity); ATG2, Autophagy-related protein 2 (Q1E702; by similarity)
- Cryptococcus deneoformans (strain B-3501A) (Cryptococcus neoformans var. neoformans serotype D): ATG2, Autophagy-related protein 2 (P0CM31; by similarity); ATG9, Autophagy-related protein 9 (P0CM41; by similarity)
- Cryptococcus deneoformans (strain JEC21 / ATCC MYA-565) (Cryptococcus neoformans var. neoformans serotype D): ATG2, Autophagy-related protein 2 (P0CM30; by similarity); ATG9, Autophagy-related protein 9 (P0CM40; by similarity)
- Cryptococcus gattii (Filobasidiella gattii) (Cryptococcus bacillisporus): ATG9, Autophagy-related protein 9 (Q6TGJ4; by similarity)
- Danio rerio (Zebrafish) (Brachydanio rerio): tmem41b, Transmembrane protein 41B (A1A5V7; by similarity); vmp1, Vacuole membrane protein 1 (Q6NYY9; by similarity); serinc5, Serine incorporator 5 (Q803X0; by similarity); vat1, NADPH-dependent quinone oxidoreductase VAT1 (Q8JFV8; by similarity)
- Debaryomyces hansenii (strain ATCC 36239 / CBS 767 / BCRC 21394 / JCM 1990 / NBRC 0083 / IGC 2968) (Yeast) (Torulaspora hansenii): ATG2, Autophagy-related protein 2 (Q6BTX0; by similarity); ATG9, Autophagy-related protein 9 (Q6BW58; by similarity)
- Dictyostelium discoideum (Social amoeba): atg9, Autophagy-related protein 9 (Q54NA3; by similarity); vmp1, Vacuole membrane protein 1 homolog (Q54NL4; by similarity)
- Eremothecium gossypii (strain ATCC 10895 / CBS 109.51 / FGSC 9923 / NRRL Y-1056) (Yeast) (Ashbya gossypii): ATG9, Autophagy-related protein 9 (Q75A48; by similarity); ATG2, Autophagy-related protein 2 (Q75E74; by similarity)
- Gallus gallus (Chicken): TMEM41B, Transmembrane protein 41B (Q5ZIL6; by similarity)
- Gasterosteus aculeatus (Three-spined stickleback): xkr8, XK-related protein 8 (Q4VV71; by similarity)
- Gibberella zeae (strain ATCC MYA-4620 / CBS 123657 / FGSC 9075 / NRRL 31084 / PH-1) (Wheat head blight fungus) (Fusarium graminearum): ATG2, Autophagy-related protein 2 (I1S0P7; by similarity); ATG9, Autophagy-related protein 9 (I1S9X9; by similarity)
- Histoplasma mississippiense (Darling's disease fungus): ATG2, Autophagy-related protein 2 (A6R6E3; by similarity)
- Kluyveromyces lactis (strain ATCC 8585 / CBS 2359 / DSM 70799 / NBRC 1267 / NRRL Y-1140 / WM37) (Yeast) (Candida sphaerica): ATG2, Autophagy-related protein 2 (Q6CQ43; by similarity); ATG9, Autophagy-related protein 9 (Q6CT08; by similarity)
- Kluyveromyces marxianus (strain DMKU3-1042 / BCC 29191 / NBRC 104275) (Yeast) (Candida kefyr): ATG2, Autophagy-related protein 2 (W0TCD0; by similarity); ATG9, Autophagy-related protein 9 (W0TIW1; by similarity)
- Komagataella pastoris (Yeast) (Pichia pastoris): ATG9, Autophagy-related protein 9 (Q876N4; by similarity); ATG2, Autophagy-related protein 2 (Q9HFR4; by similarity)
- Macaca fascicularis (Crab-eating macaque) (Cynomolgus monkey): SERINC5, Serine incorporator 5 (Q4R6L9; by similarity)
- Meleagris gallopavo (Wild turkey): VDAC2, Non-selective voltage-gated ion channel VDAC2 (P82013; by similarity)
- Mesocricetus auratus (Golden hamster): VDAC2, Non-selective voltage-gated ion channel VDAC2 (P86223; by similarity)
- Meyerozyma guilliermondii (strain ATCC 6260 / CBS 566 / DSM 6381 / JCM 1539 / NBRC 10279 / NRRL Y-324) (Yeast) (Candida guilliermondii): ATG9, Autophagy-related protein 9 (A5DEX5; by similarity)
- Mycosarcoma maydis (Corn smut fungus) (Ustilago maydis): ATG9, Autophagy-related protein 9 (Q4P683; by similarity); ATG2, Autophagy-related protein 2 (Q4PFE7; by similarity)
- Neurospora crassa (strain ATCC 24698 / 74-OR23-1A / CBS 708.71 / DSM 1257 / FGSC 987): apg-7, Autophagy-related protein 9 (Q7S4D7; by similarity); apg-2, Autophagy-related protein 2 (Q871L5; by similarity)
- Oryctolagus cuniculus (Rabbit): VDAC2, Non-selective voltage-gated ion channel VDAC2 (P68003; by similarity); VDAC1, Non-selective voltage-gated ion channel VDAC1 (Q9TT15; by similarity)
- Ovis aries (Sheep): VDAC1, Non-selective voltage-gated ion channel VDAC1 (A0A6P7EFR0; by similarity)
- Pan troglodytes (Chimpanzee): XKR9, XK-related protein 9 (Q49LR9; by similarity); XKR8, XK-related protein 8 (Q49LS0; by similarity); XKR4, XK-related protein 4 (Q49LS4; by similarity)
- Parastagonospora nodorum (strain SN15 / ATCC MYA-4574 / FGSC 10173) (Glume blotch fungus) (Phaeosphaeria nodorum): ATG9, Autophagy-related protein 9 (Q0UYL2; by similarity)
- Penicillium rubens (strain ATCC 28089 / DSM 1075 / NRRL 1951 / Wisconsin 54-1255) (Penicillium chrysogenum): atg2, Autophagy-related protein 2 (A7KAL3; by similarity); atg9, Autophagy-related protein 9 (A7KAM0; by similarity)
- Pichia angusta (Yeast) (Hansenula polymorpha): ATG2, Autophagy-related protein 2 (A7KAI1; by similarity); ATG9, Autophagy-related protein 9 (A7KAI7; by similarity)
- Podospora anserina (Pleurage anserina): ATG9, Autophagy-related protein 9 (Q875A7; by similarity)
- Pongo abelii (Sumatran orangutan) (Pongo pygmaeus abelii): SERINC3, Serine incorporator 3 (Q5R533; by similarity); VMP1, Vacuole membrane protein 1 (Q5R9K4; by similarity); TMEM41B, Transmembrane protein 41B (Q5RBZ8; by similarity); ATG9A, Autophagy-related protein 9A (Q5RCS0; by similarity)
- Pyricularia oryzae (strain 70-15 / ATCC MYA-4617 / FGSC 8958) (Rice blast fungus) (Magnaporthe oryzae): ATG9, Autophagy-related protein 9 (Q51WZ9; by similarity); ATG2, Autophagy-related protein 2 (Q51ZN8; by similarity)
- Rattus norvegicus (Rat): Plscr1, Phospholipid scramblase 1 (P58195; physiological direction left-to-right and right-to-left; by similarity); Vdac2, Non-selective voltage-gated ion channel VDAC2 (P81155; by similarity); Vat1, NADPH-dependent quinone oxidoreductase VAT1 (Q3MIE4; by similarity); Tmem41b, Transmembrane protein 41B (Q5FVN2; by similarity); Atg9a, Autophagy-related protein 9A (Q5FWU3; by similarity); Xkr9, XK-related protein 9 (Q5GH54; by similarity); Xkr4, XK-related protein 4 (Q5GH59; by similarity); Serinc5, Serine incorporator 5 (Q63175; by similarity); Ano7, Anoctamin-7 (Q6IFT6; physiological direction left-to-right; by similarity); Plscr3, Phospholipid scramblase 3 (Q6QBQ4; physiological direction left-to-right; by similarity); Vmp1, Vacuole membrane protein 1 (Q91ZQ0; by similarity); Vdac1, Non-selective voltage-gated ion channel VDAC1 (Q9Z2L0; by similarity)
- Saccharomyces cerevisiae (strain YJM789) (Baker's yeast): ATG2, Autophagy-related protein 2 (A6ZRK1; by similarity); ATG9, Autophagy-related protein 9 (A6ZXH8; by similarity)
- Scheffersomyces stipitis (strain ATCC 58785 / CBS 6054 / NBRC 10063 / NRRL Y-11545) (Yeast) (Pichia stipitis): ATG2, Autophagy-related protein 2 (A3LT28; by similarity); ATG9, Autophagy-related protein 9 (A3LZS3; by similarity)
- Sclerotinia sclerotiorum (strain ATCC 18683 / 1980 / Ss-1) (White mold) (Whetzelinia sclerotiorum): atg2, Autophagy-related protein 2 (A7E6F5; by similarity); atg9, Autophagy-related protein 9 (A7ERK1; by similarity)
- Sus scrofa (Pig): VDAC2, Non-selective voltage-gated ion channel VDAC2 (Q9MZ15; by similarity); VDAC1, Non-selective voltage-gated ion channel VDAC1 (Q9MZ16; by similarity)
- Tetraodon nigroviridis (Spotted green pufferfish) (Chelonodon nigroviridis): xkr9, XK-related protein 9 (Q49LS6; by similarity); xkr8, XK-related protein 8 (Q49LS7; by similarity); xkr4, XK-related protein 4 (Q49LS9; by similarity)
- Vanderwaltozyma polyspora (strain ATCC 22028 / DSM 70294 / BCRC 21397 / CBS 2163 / NBRC 10782 / NRRL Y-8283 / UCD 57-17) (Kluyveromyces polysporus): ATG2, Autophagy-related protein 2 (A7TM79; by similarity); ATG9, Autophagy-related protein 9 (A7TR50; by similarity)
- Xenopus laevis (African clawed frog): vdac2, Non-selective voltage-gated ion channel VDAC2 (P81004; by similarity); tmem41b, Transmembrane protein 41B (Q5U4K5; by similarity); vmp1, Vacuole membrane protein 1 (Q6INE8; by similarity)
- Xenopus tropicalis (Western clawed frog) (Silurana tropicalis): tmem41b, Transmembrane protein 41B (A4II98; by similarity); atg2a, Autophagy-related protein 2 homolog A (Q08D51; by similarity); vmp1, Vacuole membrane protein 1 (Q68EQ9; by similarity)
- Yarrowia lipolytica (strain CLIB 122 / E 150) (Yeast) (Candida lipolytica): ATG9, Autophagy-related protein 9 (Q6C2F5; by similarity); ATG2, Autophagy-related protein 2 (Q6C6M0; by similarity)

Literature: PMID:32005660, PMID:23426682, PMID:39426587
